MRPL53 (Homo sapiens): relations recorded in Comparative Toxicogenomics Database
Pathway Commons computed the links between genes from records about chemicals. Many just mean that two genes share a chemical or a treatment in the cited papers.

MRPL53 has its state changed by AQP7 [PMID 11972053, 32406909]; AQP9 [PMID 11972053, 19341753, 32406909]; AS3MT [PMID 28537708, 32406909]; CTSL [PMID 23968587, 32406909]; GSTO1 [PMID 16930657, 32406909]; PNP [PMID 12928150, 19248796, 32406909]; SLCO1B1 [PMID 16479312, 32406909].
MRPL53 is affected by aflatoxin B1 [PMID 27153756]; arsenite(3-) [PMID 32406909]; crocidolite asbestos [PMID 29523930]; hydralazine [PMID 17183730]; hydrogen peroxide [PMID 21179406]; ivermectin [PMID 32959892]; lipopolysaccharide [PMID 31059760]; paracetamol [PMID 31059760]; sulforaphane [PMID 31838189]; valproic acid [PMID 17183730, 25979313].
MRPL53 is in a complex with G3BP1.